enabled by RAD26 Scer
Organism: Saccharomyces cerevisiae S288C
Type: Gene Ontology causal activity model

Activities in causal order:
1. activity of RAD26 [mutant phenotype: PMID 32690696]
   is causally upstream of or within step 2 (transcription-coupled nucleotide-excision repair) [mutant phenotype: PMID 32690696]
2. transcription-coupled nucleotide-excision repair
   part of: DNA repair [PMID 32690696]

Gene products: RAD26